Pathway: glutathione biosynthesis
Organism: Photobacterium profundum (strain SS9)

Class: Sulfur metabolism

Sub-pathway: glutathione from L-cysteine and L-glutamate
Step 1 of 2: Glutamate--cysteine ligase, gene gshA (PBPRA3047), UniProt Q6LMV1, EC 6.3.2.2
  L-cysteine + L-glutamate + ATP = gamma-L-glutamyl-L-cysteine + ADP + phosphate + H(+) [RHEA:13285]
  Evidence for the pathway: by sequence model
